Text mining of the figure suggests these Homo sapiens genes: ENO1, CCT2, G6PD, GDA, ALB, HSPB1, ADD2, KRT2, ACTB, LGMN, VDAC1, MDH1, STOML2, MEP1A, RPSA, PDIA3, PRDX2, PEBP1, PPP2R2A
Text mining of the figure suggests these Mus musculus genes: Eno1, Cct2, Gda, Alb, Hspb1, Add2, Krt2, Actb, Lgmn, Vdac1, Mdh1, Stoml2, Mep1a, Rpsa, Pdia3, Prdx2, Pebp1, Ppp2r2a

Caption: Proteins with influence on cell-death related signal transduction (green/light green: up-regulation, red/light red: down-regulation).
Paper: Time Dependent Pathway Activation of Signalling Cascades in Rat Organs after Short-Term Hyperoxia. Jochen Hinkelbein, et al. Int J Mol Sci. 2018 Jul;19(7):1960. PMC6073502, F2
Pathway figure: Proteins with influence on cell-death related signal transduction (green/light green: up-regulation, red/light red: down-regulation)
